Organism: Cryptosporidium muris RN66
Source: Library of Apicomplexan Metabolic Pathways (LAMP)

Enzymes:
- Manosyltransferase – PIG M; EC Number: 2.4.1.-; Gene id: CMU_019870
- Manosyltransferase - PIG V; EC Number: 2.4.1.-; Gene id: CMU_021580
- Dolichyl-phosphate-mannose-glycolipid a-mannosyltransferase; EC Number: 2.4.1.130; Gene id: CMU_016380
- Phosphatidylinositol N-acetylglucosaminyltransferase - PIG-P; EC Number: 2.4.1.198; Gene id: CMU_009540
- Phosphatidylinositol N-acetylglucosaminyltransferase - PIG-A; EC Number: 2.4.1.198; Gene id: CMU_016320
- Phosphatidylinositol N-acetylglucosaminyltransferase - PIG-C; EC Number: 2.4.1.198; Gene id: CMU_020210
- Phosphatidylinositol N-acetylglucosaminyltransferase - PIG-H; EC Number: 2.4.1.198; Gene id: CMU_021030
- Phosphatidylinositol N-acetylglucosaminyltransferase; EC Number: 2.4.1.198; Gene id: CMU_039980
- N-acetylglucosaminylphosphatidylinositol deacetylase; EC Number: 3.5.1.89; Gene id: CMU_032640
- GPI anchor transamidase; EC Number: none; Gene id: CMU_001180
- GPI anchor transamidase - PIG-U; EC Number: none; Gene id: CMU_006330
- PIG-O; EC Number: none; Gene id: CMU_026240
- GPI anchor transamidase - PIG-T; EC Number: none; Gene id: CMU_031310
- GPI anchor transamidase - PIG-U; EC Number: none; Gene id: CMU_034890
- PIG-W; EC Number: none; Gene id: Missing in annotation

This is the pathway Glycosylphosphatidylinositol (GPI) anchor biosynthesis

Glycosylphosphatidylinositol anchors are glycolipids composed of phosphatidylinositol and the carbohydrate residues, glucosamine and mannose. The carbohydrates are glycosidically attached to the inositol groups. These can be attached to the C-terminal of proteins via post-translational modifications. The fatty acid chains within the phosphatidylinositol residues are hydrophobic and therefore anchor proteins to membranes. The carbohydrate moieties, glucosamine and mannose are provided by the substrates UDP-N-acetyl-glucosamine and dolichyl-phosphate D-mannose from the aminosugars metabolism and N-glycan biosynthesis pathways respectively. The synthesis of GPI anchors start at the outside of the ER membrane and the transfer of phosphoethanolamine group takes place inside of ER membrane. The proteins which are transferred to GPI anchor have a signal peptide (cleavage site, spacer and hydrophobic stretch) near the C-terminus. As they have a stretch of hydrophobic amino acids, they are attached to the ER membrane. GPI anchor transamidase cleaves the appropriate peptide bond and transfers GPI anchor to the protein. These GPI-anchored proteins process through the secretory pathway and ends up in the outer side of plasma membrane.

Sources and fates of metabolites:
- substrate Phosphatidyl-1D-myo-inositol, from Inositol phosphate metabolism
- substrate UDP-N-acetyl-glucosamine, from Aminosugars metabolism
- product Acetate, used in Pyruvate metabolism
- substrate Palmitoyl-CoA, from Fatty acid elongation in the ER
- substrate Dolichyl-P-mannose, from N-glycan biosynthesis
- product Dolichyl-P, used in N-glycan biosynthesis
- substrate Phosphatidylethanolamine, from Phosphatidylethanolamine and phosphatidylserine metabolism
